Adenosylcobalamin biosynthesis in Leptospira interrogans serogroup Icterohaemorrhagiae serovar Lai (strain 56601)

Class: Cofactor biosynthesis

Member: Cobalamin biosynthesis protein CobD, gene cobD (LB_150), UniProt Q8EXQ8
  Location: Cell membrane; Multi-pass membrane protein
  Function: Converts cobyric acid to cobinamide by the addition of aminopropanol on the F carboxylic group.
  Evidence for the pathway: by sequence model
Member: Adenosylcobalamin biosynthesis bifunctional protein CobDQ, gene cobDQ (LB_151), UniProt Q8EXQ7, EC 4.1.1.81
  O-phospho-L-threonine + H(+) = (R)-1-aminopropan-2-yl phosphate + CO2 [RHEA:11492]
  Cofactors: pyridoxal 5'-phosphate

Sub-pathway: cob(II)yrinate a,c-diamide from sirohydrochlorin (anaerobic route)
Step 6 of 10: Cobalt-precorrin-5B C(1)-methyltransferase, gene cbiD (LB_162), UniProt Q8EXP6, EC 2.1.1.195
  Co-precorrin-5B + S-adenosyl-L-methionine = Co-precorrin-6A + S-adenosyl-L-homocysteine [RHEA:26285]
  Evidence for the pathway: by sequence model
Step 9 of 10: Cobalt-precorrin-8 methylmutase, gene cbiC (LB_161), UniProt Q8EXP7, EC 5.4.99.60
  Co-precorrin-8X = cob(II)yrinate [RHEA:16209]
Step 10 of 10: Cobyrinate a,c-diamide synthase, gene cbiA (LB_154), UniProt Q8EXQ4, EC 6.3.5.11
  cob(II)yrinate + 2 L-glutamine + 2 ATP + 2 H2O = cob(II)yrinate a,c diamide + 2 L-glutamate + 2 ADP + 2 phosphate + 2 H(+) [RHEA:26289]
  Cofactors: Mg(2+)
  Evidence for the pathway: by sequence model

Sub-pathway: adenosylcobalamin from cob(II)yrinate a,c-diamide
Step 7 of 7: Adenosylcobinamide-GDP ribazoletransferase, gene cobS (LA_4205), UniProt Q8EYK8, EC 2.7.8.26
  alpha-ribazole + adenosylcob(III)inamide-GDP = adenosylcob(III)alamin + GMP + H(+) [RHEA:16049]
  alpha-ribazole 5'-phosphate + adenosylcob(III)inamide-GDP = adenosylcob(III)alamin 5'-phosphate + GMP + H(+) [RHEA:23560]
  Cofactors: Mg(2+)
  Location: Cell inner membrane; Multi-pass membrane protein
  Function: Joins adenosylcobinamide-GDP and alpha-ribazole to generate adenosylcobalamin (Ado-cobalamin). Also synthesizes adenosylcobalamin 5'-phosphate from adenosylcobinamide-GDP and alpha-ribazole 5'-phosphate.
  Evidence for the pathway: by sequence model
